PSCD3: pathway-derived functional interactions
Reactome functional interaction network. Organism: Homo sapiens.

PSCD3 acts on [activation] RHOA.
PSCD3 is acted on by [activation] GNA13, GNGT1, WUGSC:H_GS165O14.2.